Organism: Homo sapiens
EC: 3.4.21.36
Location: Secreted
General function: Involved in serine-type endopeptidase activity
Specific function: Acts upon elastin
Domains: Trypsin (PF00089)

Associated metabolites:
Calcium; N,N-Dimethylformamide (PMID 17139284, 17016423, 10592235); Elastin

Gene Ontology:
Function: catalytic activity; hydrolase activity; peptidase activity; peptidase activity, acting on l-amino acid peptides; endopeptidase activity; serine-type endopeptidase activity
Process: metabolic process; macromolecule metabolic process; protein metabolic process; proteolysis

References:
PMID 15489334, PMID 16959974, PMID 10620133

Protein: Chymotrypsin-like elastase family member 1 (gene CELA1, UniProt Q9UNI1, HMDBP07667, locus 12q13); also called Elastase-1